Pathway figure: Partial redox pathway in T
Paper: Trichomonas vaginalis Drug Targets and Their Role in Drug Discovery and Development. Mirna Samara Dié Alves, et al. Pharm Res. 2026 May 5;43(5). PMC13269401, F1

Caption: Partial redox pathway in T. vaginalis highlighting TvTrxR function. TvTrxR: Trichomonas vaginalis thioredoxin reductase; SOD: superoxide dismutase; Rbr: rubrerythrin. *Rubrerythrin is only found in the hydrogenosome. Created in BioRender. Dié Alves, M. S. (2026) https://BioRender.com/yeperqd
